One subsystem of OptFlux repository model AraGEM, a genome-scale metabolic model of Arabidopsis thaliana: 1 reaction.

1. Bc19
   L-Prolyl-tRNA(Pro)_c [cytosol] => L-Proline_biomass [biomass] + tRNA(Pro)_c [cytosol]

Subsystem: Proline drain